Caption: Hypothetical scheme highlighting the potential roles of mitochondrial morphology in cardiovascular disease with factors promoting mitochondrial fission on the left of the figure and factors promoting mitochondrial fusion on the right of the figure. Central to the control of mitochondrial fission is the protein, Drp1, whose activity is regulated by phosphorylation. Cytosolic calcium overload (such as in ischaemia) induces mitochondrial fission by two mechanisms: (i) increasing the activity of calcineurin mediated dephosphorylation of Drp1 at Ser637 or (2) by increasing the activity of CaMkII which phosphorylates Drp1 at Ser637. In addition, in both the diabetic heart and the non-diabetic heart, hyperglycaemia induces mitochondrial fission through Drp1,, through a mechanism which is dependent on reactive oxygen species (ROS). Mitochondrial fission results in mitochondria which are more susceptible to mPTP opening, which results in cell death at the time of myocardial reperfusion. The phosphorylation of Drp1 at Ser637 by PKA prevents the translocation of Drp1 to the mitochondria and inhibits the process of mitochondrial fission. PKA can be activated using cAMP analogues, or by exercise or β-adrenergic stimulation using isoproterenol., Our recent preliminary data suggest that the cytokine erythropoietin can also induce mitochondrial fusion through the activation of Akt in cardiac cells, but the mechanism downstream of Akt remains underdetermined. However, one downstream target of Akt is the eNOS–NO–cGMP–PKG pathway which has recently been reported to phosphorylate and inhibit the pro-fission activity of Drp1. The mitochondrial division inhibitor-1 (mdivi-1) is a recently described small molecule inhibitor of Drp1, which has been demonstrated to limit both myocardial and renal ischaemic injury. In addition, the over-expression of Mfn1, Mfn2, and Drp1K38A can inhibit mitochondrial fission and promote survival in a cardiac cell line. However, both OPA1 and Mfn2 have a number of pleiotropic effects which appear independent of their pro-fusion effects. The inhibition of mitochondrial fission or the promotion of mitochondrial fusion prevents mPTP opening at reperfusion promoting cell survival. Recently, the mPTP has been demonstrated to play a role in signalling to the cell that a mitochondrion needs to be removed by autophagy.
Paper: Mitochondrial morphology and cardiovascular disease. Sang-Bing Ong, et al. Cardiovasc Res. 2010 Oct 1;88(1):16-29. PMC2936127, F6
Pathway figure: Hypothetical scheme highlighting the potential roles of mitochondrial morphology in cardiovascular disease with factors promoting mitochondrial fission on the left of the figure and factors promoting mitochondrial fusion on the right of the figure
